# succinyl-CoA:L-arginine N2-succinyltransferase
KEGG reaction R00832

Equation
Succinyl-CoA + L-Arginine <=> CoA + N2-Succinyl-L-arginine

Compounds
CoA (C00010, C21H36N7O16P3S)
L-Arginine (C00062, C6H14N4O2)
Succinyl-CoA (C00091, C25H40N7O19P3S)
N2-Succinyl-L-arginine (C03296, C10H18N4O5)

Substrate-product pairs
CoA / Succinyl-CoA (RC00004)
L-Arginine / N2-Succinyl-L-arginine (RC00064)

Pathways
Arginine and proline metabolism (map00330)
Metabolic pathways (map01100)

Modules
Arginine succinyltransferase pathway, arginine => glutamate (M00879)

Enzymes
arginine N-succinyltransferase (EC 2.3.1.109)

Orthologs
arginine N-succinyltransferase (astA, K00673): E. coli astA

Cross-references
RHEA: 15188
